ENGASE: pathway-derived functional interactions
Reactome functional interaction network. Organism: Homo sapiens.

ENGASE acts on [catalysis] RPS27A, UBA52, UBB, UBC.